MNXR159345: Lysophosphatidylcholine hydrolase (18:1(9Z))

Reaction: 1-18:1(9Z)-2-lysophosphatidylcholine (MNXM1091652) + H2O (WATER) = (9Z)-octadecenoate (MNXM1364393) + sn-glycerol 3-phosphocholine (MNXM1369256)
Not balanced or not checked.
Compounds:
- 1-18:1(9Z)-2-lysophosphatidylcholine (MNXM1091652; biggM:1agpc181)
- H2O (WATER; mnx:WATER), H2O, charge 0, SMILES [H]O[H]
- (9Z)-octadecenoate (MNXM1364393; chebi:30823), C18H33O2, charge -1, SMILES CCCCCCCC/C=C\CCCCCCCC(=O)[O-]
- sn-glycerol 3-phosphocholine (MNXM1369256; chebi:16870), C8H20NO6P, charge 0, SMILES C[N+](C)(C)CCOP(=O)([O-])OC[C@H](O)CO

The same reaction in each source database:
- BiGG LPCH1819Z_sn1_c (Lysophosphatidylcholine hydrolase (18:1(9Z))): Sn-Glycero-3-phosphocholine + H+ + Octadecenoate (n-C18:1) = H2O H2O + 1-18:1(9Z)-2-lysophosphatidylcholine
